Pathway figure: Representative pathways of differentially expressed genes
Paper: Histone Methylation of H3K4 Involved in the Anorexia of Carnivorous Mandarin Fish (Siniperca chuatsi) After Feeding on a Carbohydrate-Rich Diet. Jun-Jie You, et al. Front Endocrinol (Lausanne). 2020;11:323. PMC7316955, Figure 3
Text mining of the figure suggests these Homo sapiens genes: MAK, DDO, APP, ATD, MTOR, INS, LEPR, IL6

Caption: The representative pathways of differentially expressed genes. (A) The mTOR signaling pathway. (B) The adipocytokine signaling pathway. (C) The AMP-activated protein kinase pathway. (D) The insulin signaling pathway. (E) The glycogen metabolism pathway. Compared with the stable feeding artificial diet group, the red marker indicates that the expression level of the gene is higher, and the green marker indicates that the expression level of the gene is lower. (The filtering condition is FDR ≤ 0.01 and the value of |log2[Ratio]| ≥ 1, and the differentially expressed genes excludes the genes that are not differentially expressed between Group A and C to eliminate the effect of hunger on the mRNA and protein expression levels).
